RHEA:53808: cholestanol + reduced [NADPH--hemoprotein reductase] + O2 = (24S)-hydroxycholestanol + oxidized [NADPH--hemoprotein reductase] + H2O + H(+)

Left side:
- cholestanol [(5α)-cholestan-3β-ol]: CHEBI:86570; formula C27H48O, charge 0; SMILES CC(C)CCC[C@@H](C)[C@H]1CC[C@H]2[C@@H]3CC[C@H]4C[C@@H](O)CC[C@]4(C)[C@H]3CC[C@]12C
- reduced [NADPH--hemoprotein reductase]: GENERIC:11964; reactive part FMNH2 (CHEBI:57618)
- O2 [dioxygen]: CHEBI:15379; formula O2, charge 0; SMILES O=O
Right side:
- (24S)-hydroxycholestanol: CHEBI:137687; formula C27H48O2, charge 0; SMILES CC(C)[C@@H](O)CC[C@@H](C)[C@H]1CC[C@H]2[C@@H]3CC[C@H]4C[C@@H](O)CC[C@]4(C)[C@H]3CC[C@]12C
- oxidized [NADPH--hemoprotein reductase]: GENERIC:11965; reactive part FMN (CHEBI:58210)
- H2O [water]: CHEBI:15377; formula H2O, charge 0; SMILES O
- H(+) [hydron]: CHEBI:15378; formula H, charge 1; SMILES [H+]
Reaction SMILES (left to right): [H][C@@]12CC[C@]3([H])[C@]([H])(CC[C@@]4(C)[C@@]3([H])CC[C@]4([H])[C@H](C)CCCC(C)C)[C@@]1(C)CC[C@H](O)C2.CC1=C(C)C=C2C(=C1)NC1=C(NC(=O)NC1=O)N2C[C@H](O)[C@H](O)[C@H](O)COP(=O)([O-])[O-].O=O>>[H][C@@]12CC[C@]3([H])[C@]([H])(CC[C@@]4(C)[C@@]3([H])CC[C@]4([H])[C@H](C)CC[C@H](O)C(C)C)[C@@]1(C)CC[C@H](O)C2.CC1=C(C)C=C2C(=C1)/N=C1/C(=O)[N-]C(=O)N=C1N2C[C@H](O)[C@H](O)[C@H](O)COP(=O)([O-])[O-].[H]O[H].[H+]
Status: approved, chemically balanced.

Enzymes curated in Swiss-Prot (2 proteins, 2 organisms):
- Homo sapiens (Human): CYP46A1, Cholesterol 24-hydroxylase (Q9Y6A2; physiological direction left-to-right; experimental; PMID:28190002)
- Mus musculus (Mouse): Cyp46a1, Cholesterol 24-hydroxylase (Q9WVK8; physiological direction left-to-right; by similarity; PMID:28190002)

Literature: PMID:28190002
